NAS2 (SGD:S000001269)
Organism: Saccharomyces cerevisiae S288C
Type: Gene Ontology causal activity model

Annotated activities:
- NAS2 acts causally upstream of or within proteasome regulatory particle assembly [genetic interaction: PMID 19446322]
- NAS2 has protein folding chaperone; part of proteasome regulatory particle assembly [genetic interaction, mutant phenotype: PMID 19446323]
Other statements:
- NAS2 (located in cytoplasm) [direct assay: PMID 11489916]
- NAS2 (located in cytosol) [direct assay: PMID 19446323]
- NAS2 (located in nucleus) [direct assay: PMID 19446323]